Reaction: hexadecanoyl-CoA + a sphingoid base = CoA + an N-hexadecanoyl-sphingoid base
Not balanced or not checked.

The same reaction in each source database:
- MetaCyc: palmitoyl-CoA + a sphingoid base => an N-(palmitoyl)-sphingoid base + coenzyme A + H+

Names: sphingoid base N-palmitoyltransferase
EC numbers: 2.3.1.291 (sphingoid base N-palmitoyltransferase)
Source identifiers: MetaCyc RXN-20393
MetaNetX MNXR198395
